Sdcbp: innate immunity interactions
Curated in InnateDB. Organism: Mus musculus.

RAB5A interacts with Sdcbp (physical association). two hybrid, PMID 15014045
Sdcbp interacts with Ulk1 (physical association). two hybrid, PMID 15014045; anti tag coimmunoprecipitation, fibroblast, kidney, PMID 15014045